PVT1/miR-23b-3p/WT1/NFKB pathway axis in HG-induced proliferation and fibrosis in MCs
Knockdown of lncRNA PVT1 alleviates high glucose-induced proliferation and fibrosis in human mesangial cells by miR-23b-3p/WT1 axis. Wen Zhong, et al. Diabetol Metab Syndr. 2020;12:33. PMC7161221, F8

Schematic model of the PVT1/miR-23b-3p/WT1/NF-κB pathway axis in HG-induced proliferation and fibrosis in MCs. HG treatment induced PVT1 expression in MCs. Then, the elevated expression of PVT1 repressed miR-23-3p level and thus protected against WT1 repression. Next, the NF-κB signaling pathway was activated. Finally, the activation of the NF-κB signaling pathway enhanced cell proliferation and fibrosis of HG-induced MCs, which accelerated DN progression

Possible Homo sapiens genes, matched automatically to the figure's text: WT1, NFKB1, NFKB2, REL, RELA, RELB
